Simplified schematic of the early steps in a canonical homologous recombination pathway in the eukaryotic nucleus and in bacteria
Mechanism of Homologous Recombination and Implications for Aging-Related Deletions in Mitochondrial DNA. Xin Jie Chen. Microbiol Mol Biol Rev. 2013 Sep;77(3):476-496. PMC3811608, F1

Simplified schematic of the early steps in a canonical homologous recombination pathway in the eukaryotic nucleus and in bacteria. Upon DNA damage, the free ends of a DSB are first processed by an exonuclease. The exposed 3′ ssDNA tails are coated by single-strand DNA binding proteins (SSBs) to prevent the formation of secondary structures. The recombination mediator, Rad52 (or RecO in bacteria), then displaces SSB and recruits the Rad51/RecA-type recombinase to form presynaptic helical nucleoprotein filaments. These filaments then initiate homology search and catalyze ATP-dependent strand invasion within duplex DNA templates. The invading strand provides a free 3′ end for priming DNA replication that allows the restoration of genetic information missing from the dsDNA breaks. The Rad52 protein has a second function in this pathway, which is to capture the second end through its single-strand annealing activity. After DNA synthesis and ligation, double Holliday junctions are formed. The Holliday junctions can be resolved by different molecular strategies with or without DNA strand crossover. Without the capturing of the second end by Rad52, the invading strand may be dissociated from the D-loop and reannealed to the ssDNA on the second end, a process known as synthesis-dependent strand annealing (not shown).

Possible Homo sapiens genes, matched automatically to the figure's text: SSB, RAD51, ENG
